ModelSEED biochemistry: compounds

(2S)-1-(3-Mercapto-2-methylpropionyl)-L-proline (cpd26402): formula C9H14NO3S, charge -1, mass 217.0; SMILES C[C@H](CS)C(=O)N1CCC[C@H]1C(=O)[O-]; InChIKey FAKRSMQSSFJEIM-RQJHMYQMSA-M; synonyms (2S)-1-(2-methyl-3-sulfanylpropanoyl)-L-proline; (2S)-1-[(2S)-2-methyl-3-sulfanylpropanoyl]pyrrolidine-2-carboxylic acid; D-2-Methyl-3-mercaptopropanoyl-L-proline; D-2-methyl-3-mercaptopropanoyl-L-proline; D-3-Mercapto-2-methylpropionylproline; D-3-mercapto-2-methylpropionylproline; captopril; MetaCyc CPD0-2067
((1R)-1-((2S)-2-Aminopropionamido)ethyl)phosphonic acid (cpd26403): formula C5H13N2O4P, charge 0, mass 196.0; SMILES C[C@H]([NH3+])C(=O)N[C@@H](C)P(=O)([O-])O; InChIKey BHAYDBSYOBONRV-IUYQGCFVSA-N; synonyms (1R)-1-(L-Alanylamino)ethylphosphonic acid; (1R)-1-(L-alanylamino)ethylphosphonic acid; L-Alanyl-L-1-aminoethylphosphonic acid; L-alanyl-L-1-aminoethylphosphonic acid; alafosfalin; MetaCyc CPD0-2071
beta-alanyl-lysyl-AMCA (cpd26404): formula C22H28N3O6, charge -1, mass 431.0; SMILES CC(CC[NH3+])=N[C@@H](CCCCNc1ccc2c(C)c(CC(=O)[O-])c(=O)oc2c1)C(=O)[O-]; InChIKey XGEVCENWQVEBEF-SFHVURJKSA-M; synonyms beta-alanyl-L-lysyl-N-epsilon-7-amino-4-methylcoumarin-3-acetate; beta-alanyl-L-lysyl-N-epsilon-7-amino-4-methylcoumarin-3-acetic acid; beta-alanyl-lysyl-N-epsilon-7-amino-4-methylcoumarin-3-acetic acid; MetaCyc CPD0-2072
lysyl-Z-nitro-proline (cpd26405): formula C19H26N4O7, charge 0; SMILES [NH3+][C@@H](CCCCNC(=O)OCc1ccc([N+](=O)[O-])cc1)C(=O)N1CCC[C@H]1C(=O)[O-]; InChIKey GVGIRMXNFKCASG-HOTGVXAUSA-N; synonyms N-(4-nitrobenzyloxycarbonyl)-L-lysyl-L-proline; L-lysyl-{Z-nitro]-L-proline; MetaCyc CPD0-2073
UDP-diglyceride (cpd26406): formula C14H16N2O16P2R2, charge -2; SMILES *C(=O)OC[C@H](COP(=O)([O-])OP(=O)([O-])OC[C@H]1O[C@@H](n2ccc(=O)[nH]c2=O)[C@H](O)[C@@H]1O)OC(*)=O; MetaCyc CPD0-2076
alpha-methyl-glutamate (cpd26407): formula C6H10NO4, charge -1, mass 161.0; SMILES CC([NH3+])(CCC(=O)[O-])C(=O)[O-]; InChIKey QHSCIWIRXWFIGH-UHFFFAOYSA-M; MetaCyc CPD0-2077
aUMP (cpd26408): formula C9H11N2O9P, charge -2, mass 324.0; SMILES O=c1ccn([C@H]2O[C@@H](COP(=O)([O-])[O-])[C@H](O)[C@@H]2O)c(=O)[nH]1; InChIKey DJJCXFVJDGTHFX-PSQAKQOGSA-L; synonyms arabinouracil 5'-monophosphate; MetaCyc CPD0-2080
nicotinic acid N-oxide (cpd26409): formula C6H4NO3, charge -1, mass 139.0; SMILES O=C([O-])c1ccc[n+]([O-])c1; InChIKey FJCFFCXMEXZEIM-UHFFFAOYSA-M; MetaCyc CPD0-2082
3-Pyridinecarboxamide, 1-oxide (cpd26410): formula C6H6N2O2, charge 0, mass 138.0; SMILES NC(=O)c1ccc[n+]([O-])c1; InChIKey USSFUVKEHXDAPM-UHFFFAOYSA-N; synonyms nicotinamide N-oxide; MetaCyc CPD0-2083
3-Methylpyridine N-oxide (cpd26411): formula C6H7NO, charge 0, mass 109.0; SMILES Cc1ccc[n+]([O-])c1; InChIKey DMGGLIWGZFZLIY-UHFFFAOYSA-N; synonyms 3-picoline N-oxide; beta-Picoline N-oxide; MetaCyc CPD0-2084
4-picoline N-oxide (cpd26412): formula C6H7NO, charge 0, mass 109.0; SMILES Cc1cc[n+]([O-])cc1; InChIKey IWYYIZOHWPCALJ-UHFFFAOYSA-N; synonyms Pyridine, 4-methyl-, 1-oxide; gamma-Picoline N-oxide; MetaCyc CPD0-2085
adenosine-N1-oxide (cpd26413): formula C10H13N5O5, charge 0, mass 283.0; SMILES Nc1ncnc2c1[n+]([O-])cn2[C@@H]1O[C@H](CO)[C@@H](O)[C@H]1O; InChIKey BPNBKNXDHVOEJJ-KQYNXXCUSA-N; MetaCyc CPD0-2086
2-Pyridinecarboxylic acid, 1-oxide (cpd26415): formula C6H4NO3, charge -1, mass 139.0; SMILES O=C([O-])c1cccc[n+]1[O-]; InChIKey FHYMLBVGNFVFBT-UHFFFAOYSA-M; synonyms Picolinic acid 1-oxide; picolinic acid-N-oxide; MetaCyc CPD0-2088
1,1'-sulfinyldibenzene (cpd26416): formula C12H10OS, charge 0, mass 202.0; SMILES O=S(c1ccccc1)c1ccccc1; InChIKey JJHHIJFTHRNPIK-UHFFFAOYSA-N; synonyms Diphenyl sulfoxide; Phenylsulfinylbenzene; phenyl sulfoxide; MetaCyc CPD0-2089
Benzene, (methylsulfinyl)- (cpd26417): formula C7H8OS, charge 0, mass 140.0; SMILES CS(=O)c1ccccc1; InChIKey JXTGICXCHWMCPM-UHFFFAOYSA-N; synonyms Sulfoxide, methyl phenyl; Thioanisole S-oxide; methyl phenyl sulfoxide; methylsulfinyl-benzene; MetaCyc CPD0-2090
cis-6-7-dimethyldihydro-(6H)-pterin (cpd26418): formula C8H11N5O, charge 0; SMILES CC1N=c2nc(N)[nH]c(=O)c2=NC1C; InChIKey HNCQOYKEJCZSSI-UHFFFAOYSA-N; synonyms cis-6,7-dihydro-6-7-dimethylpterin; MetaCyc CPD0-2094
6-methyldihydro-(6H)-pterin (cpd26419): formula C7H9N5O, charge 0; SMILES CC1CN=c2nc(N)[nH]c(=O)c2=N1; InChIKey QARNTSWBYSPKTL-UHFFFAOYSA-N; synonyms 6,7-dihydro-6-methyl-pterin; MetaCyc CPD0-2095
dihydro-(6H)-monapterin (cpd26420): formula C9H13N5O4, charge 0; SMILES Nc1nc2c(c(=O)[nH]1)=NC([C@H](O)[C@@H](O)CO)CN=2; InChIKey OQQBPBZWMGTIFN-YQVKZWHSSA-N; synonyms 6,7-dihydromonapterin; MetaCyc CPD0-2096
a hydroxy butyrate (cpd26421): MetaCyc CPD0-2097
glycerol-1-amino-2-propanol (cpd26422): MetaCyc CPD0-2098
3,4,-dihydroxybutylphosphonate (cpd26423): formula C4H10O5P, charge -1, mass 170.0; SMILES O=P([O-])(O)CCC(O)CO; InChIKey ZUCRMPBYWBAFDW-UHFFFAOYSA-M; MetaCyc CPD0-2099
H4-MPt (cpd26424): formula C9H15N5O4, charge 0, mass 257.0; SMILES Nc1nc2c(c(=O)[nH]1)NC([C@H](O)[C@@H](O)CO)CN2; InChIKey XHIXPVCTDRNTTC-YQVKZWHSSA-N; synonyms 2-amino-6-[(1S,2S)-1,2,3-trihydroxypropyl]-5,6,7,8-tetrahydropteridin-4(3H)-one; 5,6,7,8-tetrahydromonapterin; tetrahydromonapterin; MetaCyc CPD0-2101; ChEBI 71177; reaction: NADP + H4-MPt <=> NADPH + H+ + 7,8-dihydromonapterin (rxn26379)
succinate semialdehyde-thiamine diphosphate (cpd26425): formula C16H22N4O10P2S, charge -2, mass 526.0; SMILES Cc1ncc(C[n+]2csc(CCOP(=O)([O-])OP(=O)([O-])OC(O)CCC(=O)[O-])c2C)c(N)n1; InChIKey JUWXHVVKSHTJQQ-UHFFFAOYSA-L; synonyms succinate-semialdehyde-thiamin PPi; MetaCyc CPD0-2102
2-acyl-sn-glycero-3-phosphoglycerol (n-C18:0) (cpd26427): formula C24H48O9P, charge -1, mass 512.0; SMILES CCCCCCCCCCCCCCCCCC(=O)O[C@H](CO)COP(=O)([O-])OCC(O)CO; InChIKey ZYKIFISVQNGKFE-OZAIVSQSSA-M; MetaCyc CPD0-2133
1-acyl-sn-glycero-3-phosphoglycerol (n-C12:0) (cpd26430): formula C18H36O9P, charge -1, mass 428.0; SMILES CCCCCCCCCCCC(=O)OC[C@@H](O)COP(=O)([O-])OC[C@@H](O)CO; InChIKey IACXMECMZISNLR-DLBZAZTESA-M; MetaCyc CPD0-2144
1-acyl-sn-glycero-3-phosphoethanolamine (n-C12:0) (cpd26432): formula C17H36NO7P, charge 0, mass 397.0; SMILES CCCCCCCCCCCC(=O)OC[C@@H](O)COP(=O)([O-])OCC[NH3+]; InChIKey IZDRGPDUDLWAGR-MRXNPFEDSA-N; synonyms 1-12:0-2-lysophosphatidylethanolamine; 1-dodecanoyl-sn-glycero-3-phosphoethanolamine; 1-lauroyl-sn-glycero-3-phosphoethanolamine; MetaCyc CPD0-2148
2-acyl-sn-glycero-3-phosphoethanolamine (n-C14:0) (cpd26435): formula C19H40NO7P, charge 0, mass 425.0; SMILES CCCCCCCCCCCCCC(=O)O[C@H](CO)COP(=O)([O-])OCC[NH3+]; InChIKey DDUZNLUWXLYPCP-GOSISDBHSA-N; MetaCyc CPD0-2165
2-acyl-sn-glycero-3-phosphoethanolamine (n-C16:0) (cpd26438): formula C21H44NO7P, charge 0, mass 453.0; SMILES CCCCCCCCCCCCCCCC(=O)O[C@H](CO)COP(=O)([O-])OCC[NH3+]; InChIKey CKPBBEOJHAPPBT-HXUWFJFHSA-N; MetaCyc CPD0-2177
2-acyl-sn-glycero-3-phosphoethanolamine (n-C12:0) (cpd26439): formula C17H36NO7P, charge 0, mass 397.0; SMILES CCCCCCCCCCCC(=O)O[C@H](CO)COP(=O)([O-])OCC[NH3+]; InChIKey NPAZKTOOMVQLIH-MRXNPFEDSA-N; MetaCyc CPD0-2178
acyl phosphatidylglycerol (n-C14:0) (cpd26440): formula C48H92O11P, charge -1, mass 876.0; SMILES CCCCCCCCCCCCCC(=O)OC[C@H](O)COP(=O)([O-])OC[C@@H](COC(=O)CCCCCCCCCCCCC)OC(=O)CCCCCCCCCCCCC; InChIKey HLSZVIULNVUBQI-YWPUXERESA-M; MetaCyc CPD0-2192
acyl phosphatidylglycerol (n-C12:0) (cpd26441): formula C42H80O11P, charge -1, mass 792.0; SMILES CCCCCCCCCCCC(=O)OC[C@H](O)COP(=O)([O-])OC[C@@H](COC(=O)CCCCCCCCCCC)OC(=O)CCCCCCCCCCC; InChIKey AJCVDIXUOBZCPE-ZESVVUHVSA-M; MetaCyc CPD0-2194
acyl phosphatidylglycerol (n-C18:0) (cpd26442): formula C60H116O11P, charge -1, mass 1044.0; SMILES CCCCCCCCCCCCCCCCCC(=O)OC[C@H](O)COP(=O)([O-])OC[C@@H](COC(=O)CCCCCCCCCCCCCCCCC)OC(=O)CCCCCCCCCCCCCCCCC; InChIKey WCMVNCVROQLVSH-JBQXKKLXSA-M; synonyms 3-sn-phosphatidyl-1'-(3'-acyl)-glycerol (n-C18:0); MetaCyc CPD0-2195
acyl phosphatidylglycerol (n-C16:0) (cpd26443): formula C54H104O11P, charge -1, mass 960.0; SMILES CCCCCCCCCCCCCCCC(=O)OC[C@H](O)COP(=O)([O-])OC[C@@H](COC(=O)CCCCCCCCCCCCCCC)OC(=O)CCCCCCCCCCCCCCC; InChIKey BSAFHIMUDGXOPA-OKPYTHRESA-M; MetaCyc CPD0-2197
cyclopropane phosphatidylglycerol (dihexadec-9,10-cyclo-anoyl, n-C16:0 cyclo) (cpd26444): formula C40H74O10P, charge -1, mass 746.0; SMILES CCCCCCC1CC1CCCCCCCC(=O)OC[C@H](COP(=O)([O-])OC[C@@H](O)CO)OC(=O)CCCCCCCC1CC1CCCCCC; InChIKey OBXHKDVMOWISFV-GWHWHECRSA-M; MetaCyc CPD0-2202
two disacharide linked murein units, pentapeptide crosslinked tripeptide (A2pm->A2pm) (middle of chain) (cpd26446): formula C74H112N14O39, charge -4, mass 1824.0; SMILES CC(=O)NC1=COC(CO)C2OC3O[C@@H](CO)[C@H](OC4OC(CO)C(OC5O[C@@H](CO)[C@H](O)[C@@H](O)[C@@H]5NC(C)=O)C(OC(C)C(=O)NC(C)C(=O)NC(CCC(=O)[O-])C(=O)NC(CCCC([NH3+])C(=O)[O-])C(=O)NC(C(=O)[O-])CCCC(C(=O)NC(C)C(=O)NC(C)C(=O)[O-])NC(=O)C(CCC(=O)[O-])NC(=O)C(C)NC(=O)C(C)OC12)[C@@H]4NC(C)=O)[C@@H](O)[C@H]3NC(C)=O; InChIKey NWXIFLQOGBWFMT-GKHLBZSRSA-J; MetaCyc CPD0-2212
cyclopropane phosphatidylethanolamine (dihexadec-9,10-cyclo-anoyl, n-C16:0 cyclo) (cpd26447): formula C39H74NO8P, charge 0, mass 715.0; SMILES CCCCCCC1CC1CCCCCCCC(=O)OC[C@H](COP(=O)([O-])OCC[NH3+])OC(=O)CCCCCCCC1CC1CCCCCC; InChIKey FTCITDHJQWUTEF-GGTDZKDPSA-N; MetaCyc CPD0-2216
cyclopropane phosphatidylglycerol (dioctadec-11,12-cyclo-anoyl, n-C18:0 cyclo) (cpd26448): formula C44H82O10P, charge -1, mass 802.0; SMILES CCCCCCC1CC1CCCCCCCCCC(=O)OC[C@H](COP(=O)([O-])OC[C@@H](O)CO)OC(=O)CCCCCCCCCC1CC1CCCCCC; InChIKey ACOSNNHXZDLJJE-HBLNEQHKSA-M; MetaCyc CPD0-2217
cyclopropane phosphatidylethanolamine (dioctadec-11,12-cyclo-anoyl, n-C18:0 cyclo (cpd26449): formula C43H82NO8P, charge 0, mass 771.0; SMILES CCCCCCC1CC1CCCCCCCCCC(=O)OC[C@H](COP(=O)([O-])OCC[NH3+])OC(=O)CCCCCCCCCC1CC1CCCCCC; InChIKey MSNPOXZWTBGBJR-CXZGRVSASA-N; MetaCyc CPD0-2218
2-acyl-sn-glycero-3-phosphoethanolamine (n-C18:0) (cpd26450): formula C23H48NO7P, charge 0, mass 481.0; SMILES CCCCCCCCCCCCCCCCCC(=O)O[C@H](CO)COP(=O)([O-])OCC[NH3+]; InChIKey KIHAGWUUUHJRMS-JOCHJYFZSA-N; MetaCyc CPD0-2223
ferric aerobactin (cpd26452): formula C22H30FeN4O13, charge -3, mass 620.392; SMILES CC1=[O]~[Fe-]2345<-[O]=C(C)N(CCCC[C@@H](C(=O)[O-])NC(=O)CC(CC(=O)N[C@H](C(=O)[O-])CCCCN1[O]2)([O]3)C(=O)[O]4)[O]5; synonyms iron(III)-aerobactin; MetaCyc CPD0-2234; reaction: Aerobactin + Fe+3 <=> 3 H+ + ferric aerobactin (rxn60586)
2'-deoxy-N-6-hydroxylaminopurine triphosphate (cpd26453): formula C10H11N5O13P3, charge -5, mass 507.0; SMILES O=P([O-])([O-])OP(=O)([O-])OP(=O)([O-])OC[C@H]1O[C@@H](n2cnc3c(=NO)[n-]cnc32)C[C@@H]1O; InChIKey OMSMWTOHGDCXMV-RRKCRQDMSA-J; synonyms 6-N-Hydroxylaminopurine deoxynucleoside triphosphate; 6-N-hydroxylaminopurine deoxynucleoside triphosphate; Inosine 5'-(tetrahydrogen triphosphate), 2'-deoxy-, 6-oxime; [(2R,3S,5R)-3-hydroxy-5-[6-(hydroxyamino)purin-9-yl]oxolan-2-yl]methyl; [hydroxy(phosphonooxy)phosphoryl] hydrogen phosphate; [hydroxy(phosphooxy)phosphoryl] hydrogen phosphate; dHAPTP; MetaCyc CPD0-2250
alpha-ethyl-L-glutamate (cpd26454): formula C7H12NO4, charge -1, mass 175.0; SMILES CCC([NH3+])(CCC(=O)[O-])C(=O)[O-]; InChIKey QFYBYZLHPIALCZ-ZETCQYMHSA-M; MetaCyc CPD0-2267
two disacharide linked murein units, tetrapeptide crosslinked tetrapeptide (A2pm->D-ala) (middle of chain) (cpd26455): formula C74H112N14O39, charge -4, mass 1824.0; SMILES CC(=O)NC1=COC(CO)C2OC3OC(CO)C(OC4OC(CO)C(OC5OC(CO)C(O)C(O)C5NC(C)=O)C(OC(C)C(=O)NC(C)C(=O)NC(CCC(=O)[O-])C(=O)NC(CCCC([NH3+])C(=O)[O-])C(=O)NC(C)C(=O)NC(C(=O)[O-])CCCC(C(=O)NC(C)C(=O)[O-])NC(=O)C(CCC(=O)[O-])NC(=O)C(C)NC(=O)C(C)OC12)C4NC(C)=O)C(O)C3NC(C)=O; InChIKey KGQATEQHQGANJW-UHFFFAOYSA-J; MetaCyc CPD0-2270
AP4-PL (cpd26456): formula C18H20N6O18P4, charge -4; SMILES Cc1ncc(COP(=O)([O-])OP(=O)([O-])OP(=O)([O-])OP(=O)([O-])OC[C@H]2O[C@@H](n3cnc4c(N)ncnc43)[C@H](O)[C@@H]2O)c(C=O)c1O; InChIKey GQWHVFNISFUGRD-XKLVTHTNSA-J; synonyms adenosine tetraphosphopyridoxal; adenosine-(5')tetraphospho(5')pyridoxal; MetaCyc CPD0-2275
glycine ethyl ester (cpd26457): formula C4H10NO2, charge 1, mass 103.0; SMILES CCOC(=O)C[NH3+]; InChIKey NTNZTEQNFHNYBC-UHFFFAOYSA-O; MetaCyc CPD0-2276